MAOA (Homo sapiens): relations recorded in PhosphoSitePlus

MAOA has its phosphorylation controlled by MAPK14 [PMID 19645722, 19650872].